Target: cytidine deaminase
Class: enzyme
Family: Pyrimidine salvage
Genes: human CDA

Ligands:
1. Approved drug: cedazuridine (inhibitor, inhibition; pIC50 6.4; human; PMID 24520856)